Class: protein

Ligands:
squarunkin A (binding; pIC50 8.0; human; PMID 28471079)

Target: unc-119 lipid binding chaperone
Family: Lipid binding chaperones
Genes: human UNC119; mouse Unc119; rat Unc119